GPR55: pathway-derived functional interactions
Reactome functional interaction network. Organism: Homo sapiens.

- GPR55 is acted on by [expression control] NFKB1, STAT3.